MNXR137471: Butyrl-Coa-acetyl-Coa-transferase

Reaction: Butyrate-Coa (MNXM10839) + acetate (MNXM26) = acetyl-CoA (MNXM1104266) + butanoate (MNXM458)
Not balanced or not checked.

The same reaction in each source database:
- ModelSEED rxn13427 (Butyrl-Coa-acetyl-Coa-transferase; BCOA): Acetyl-CoA + H+ + Butyrate = Acetate + Butyrate-Coa
